MNXR99755: Alpha-(1,3)-fucosyltransferase

Reaction: GDP (MNXM1103285) + (Gal)3 (Glc)1 (GlcNAc)2 (LFuc)3 (Cer)1 (MNXM7940) = GDP-L-fucose (MNXM1364175) + (Gal)3 (Glc)1 (GlcNAc)2 (LFuc)2 (Cer)1 (MNXM9474)
Not balanced or not checked.
Compounds:
- GDP (MNXM1103285; chebi:58189), C10H12N5O11P2, charge -3, SMILES NC1=NC2=C(N=CN2[C@@H]2O[C@H](COP(=O)([O-])OP(=O)([O-])[O-])[C@@H](O)[C@H]2O)C(=O)N1
- (Gal)3 (Glc)1 (GlcNAc)2 (LFuc)3 (Cer)1 (MNXM7940; biggM:fucfucfucgalacglcgal14acglcgalgluside_hs)
- GDP-L-fucose (MNXM1364175; chebi:17009), C16H25N5O15P2, charge 0, SMILES C[C@@H]1OC(OP(=O)(O)OP(=O)(O)OC[C@H]2O[C@@H](N3C=NC4=C3N=C(N)NC4=O)[C@H](O)[C@@H]2O)[C@@H](O)[C@H](O)[C@@H]1O
- (Gal)3 (Glc)1 (GlcNAc)2 (LFuc)2 (Cer)1 (MNXM9474; biggM:fucfucgalacglcgal14acglcgalgluside_hs), C63H109N2O36*, charge 0, SMILES [*]C(=O)N[C@@H](CO[C@@H]1O[C@H](CO)[C@@H](O[C@@H]2O[C@H](CO)[C@H](O)[C@H](O[C@@H]3O[C@H](CO)[C@@H](O[C@@H]4O[C@@H](C)[C@@H](O)[C@@H](O)[C@@H]4O)[C@H](O[C@@H]4O[C@H](CO)[C@H](O)[C@H](O[C@H]5O[C@H](CO)[C@H](O)[C@H](O)[C@H]5O)[C@H]4O[C@@H]4O[C@@H](C)[C@@H](O)[C@@H](O)[C@@H]4O)[C@H]3NC(C)=O)[C@H]2O)[C@H](O)[C@H]1O)[C@H](O)/C=C/CCCCCCCCCCCCC

The same reaction in each source database:
- BiGG FUT95g (Alpha-(1,3)-fucosyltransferase): GDP C10H12N5O11P2 + H+ + (Gal)3 (Glc)1 (GlcNAc)2 (LFuc)3 (Cer)1 = (Gal)3 (Glc)1 (GlcNAc)2 (LFuc)2 (Cer)1 + GDP-L-fucose
